Tonsils
Organism: Homo sapiens
Source: UniProt tissue, tissue

Members (28):
- AICDA, BPIFB2, C6orf15, CLEC17A, CLEC6A, DEFB103B, DEFB4A, DMXL1, FCRLB, FLG, FLG2, HAMP, HLA-F, IDO1, IL17RD, IL33, LHX1, MCM3AP, OTUB1, PACRG, PGLYRP3, PGLYRP4, PRDM11, SP140, SPINK5, SPINK9, TMIGD2, TNIP3